EC 3.2.1.102: blood-group-substance endo-1,4-beta-galactosidase

Reaction catalysed:
- Endohydrolysis of (1->4)-beta-D-galactosidic linkages in blood group A and B substances
Other names: endo-beta-galactosidase
Comments:
- Hydrolyzes the 1,4-beta-D-galactosyl linkages adjacent to a 1,3-alpha-D-galactosyl or N-acetylgalactosaminyl residues and a 1,2-alpha-D-fucosyl residue.
Class: Hydrolases (EC 3.-.-.-) > Glycosylases (EC 3.2.-.-) > Glycosidases, i.e. enzymes hydrolyzing O- and S-glycosyl compounds (EC 3.2.1.-)

Swiss-Prot proteins (1 in 1 organisms):
- Clostridium perfringens: eabC (Q6RUF5)
